Regulon: NikR regulon
Organism: Enterobacter sp. 638
Source: RegPrecise 3
Regulator type: Transcription factor
Regulation mode: repressor
Size: 6 genes in 1 operons
Method: comparative genomics reconstruction; positions are relative to the first gene's start codon
Biological process: Nickel homeostasis
Effector: Nickel ion, (Ni2+)
Regulator family: NikR
Regulator locus tag: Ent638_1839
Regulog: NikR - Enterobacteriales

Regulated operons:
- nikA-nikB-nikC-nikD-nikE-nikR. Site: GTATGATGAATTATTAGAATCGTCACAC at -64 (score 7.9). Genes: nikA (Ent638_1834): nickel ABC transporter, periplasmic nickel-binding protein; nikB (Ent638_1835): nickel transporter permease NikB; nikC (Ent638_1836): nickel transporter permease NikC; nikD (Ent638_1837): nickel transporter ATP-binding protein NikD; nikE (Ent638_1838): nickel transporter ATP-binding protein NikE; nikR (Ent638_1839): nickel responsive regulator.
